Tricarboxylic acid cycle in Anaeromyxobacter dehalogenans (strain ATCC BAA-258 / DSM 21875 / 2CP-1)

Class: Carbohydrate metabolism

Sub-pathway: succinate from succinyl-CoA (ligase route)
Step 1 of 1: Succinate--CoA ligase [ADP-forming] subunit beta, gene sucC (A2cp1_2321), UniProt B8JAE0, EC 6.2.1.5
  succinyl-CoA + ADP + phosphate => succinate + ATP + CoA [RHEA:17661]
  succinyl-CoA + GDP + phosphate => GTP + succinate + CoA [RHEA:22120]
  Cofactors: Mg(2+)
  Function: Succinyl-CoA synthetase functions in the citric acid cycle (TCA), coupling the hydrolysis of succinyl-CoA to the synthesis of either ATP or GTP and thus represents the only step of substrate-level phosphorylation in the TCA. The beta subunit provides nucleotide specificity of the enzyme and binds the substrate succinate, while the binding sites for coenzyme A and phosphate are found in the alpha subunit.
  Evidence for the pathway: by sequence model
